Propylene oxide (JAN)
KEGG drug D09803

Properties
- Formula: C3H6O
- Exact mass: 58.0419
- Mol weight: 58.08

Efficacy
- Pharmaceutic aid

Comment
- Same as: C15508

Cross-references
- CAS: 75-56-9
- PubChem: 124490543
- LigandBox: D09803
